One subsystem of iHN637, a genome-scale metabolic model of Clostridium ljungdahlii DSM 13528: 9 reactions and 5 genes.

reaction | equation | compartment | EC | gene rule | PMID
Aspartate 1-decarboxylase | L-Aspartate + H+ → Beta-Alanine + CO2 | cytosol | 4.1.1.15, 4.1.1.11 | - | -
Pantothenate synthase | Beta-Alanine + ATP + (R)-Pantoate → AMP + H+ + (R)-Pantothenate + Diphosphate | cytosol | 6.3.2.1 | - | -
Pantothenate kinase | ATP + (R)-Pantothenate → D-4'-Phosphopantothenate + ADP + H+ | cytosol | 2.7.1.33 | CLJU_RS20455 | -
Phosphopantothenate-cysteine ligase | D-4'-Phosphopantothenate + CTP + L-Cysteine → N-((R)-4-Phosphopantothenoyl)-L-cysteine + CMP + H+ + Diphosphate | cytosol | 6.3.2.5 | CLJU_RS06155 | -
Phosphopantothenoylcysteine decarboxylase | N-((R)-4-Phosphopantothenoyl)-L-cysteine + H+ → CO2 + Pantetheine 4'-phosphate | cytosol | 4.1.1.36 | CLJU_RS06155 | -
Pantetheine-phosphate adenylyltransferase | ATP + H+ + Pantetheine 4'-phosphate → Dephospho-CoA + Diphosphate | cytosol | 2.7.7.3 | coaD [CLJU_RS06240] | -
Dephospho-CoA kinase | ATP + Dephospho-CoA → ADP + Coenzyme A + H+ | cytosol | 2.7.1.24 | CLJU_RS16560 | -
3-methyl-2-oxobutanoate hydroxymethyltransferase | 3-Methyl-2-oxobutanoate + H2O + 5,10-Methylenetetrahydrofolate → 2-Dehydropantoate + 5,6,7,8-Tetrahydrofolate | cytosol | 2.1.2.11 | - | -
2-dehydropantoate 2-reductase | 2-Dehydropantoate + H+ + Nicotinamide adenine dinucleotide phosphate - reduced → Nicotinamide adenine dinucleotide phosphate + (R)-Pantoate | cytosol | 1.1.1.169 | CLJU_RS08690 | -

Subsystem: Pantothenate and CoA biosynthesis